TCF7L1 (transcription factor 7-like 1 (T-cell specific, HMG-box))
Signalling relations curated in SPIKE. Organism: Homo sapiens.

Member of: LEF/TCFs (family)